Pathway figure: Gene clusters identified via gene interaction analysisLines indicate a physical interaction, as assigned by the GeneMANIA plugin for Cytoscape
Paper: Germline pathogenic variants in PALB2 and other cancer-predisposing genes in families with hereditary diffuse gastric cancer without CDH1 mutation: a whole-exome sequencing study. Eleanor Fewings, et al. Lancet Gastroenterol Hepatol. 2018 Jul;3(7):489-498. PMC5992580, F1
Text mining of the figure suggests these Homo sapiens genes: MSH2, ACIN1, PRKDC, BRCA2, ATR, CASP8, NBN, TNFRSF10B, GRIA1, RECQL5, PALB2, CEP164, MAP2K3, MAPT, PASK, LIMS1, DCTN1, FGA

Caption: Gene clusters identified via gene interaction analysisLines indicate a physical interaction, as assigned by the GeneMANIA plugin for Cytoscape. (A) Gene cluster to which the double-strand break repair GO term (GO:0006302) was assigned. (B) Gene cluster to which the negative regulation of extrinsic apoptotic signalling pathway via death domain receptors GO term (GO:1902042) was assigned. GO=Gene Ontology.
